Organism: Pseudomonas aeruginosa PAO1
Location: Cytoplasmic
General function: tRNA seleno-modification
Specific function: transferase activity, transferring selenium-containing groups, tRNA 2-selenouridine synthase activity

Reactions
selenophosphate + tRNA-Containing-5MeAminoMe-2-ThioU => Mnm5Se2U-containing-tRNAs + unknown product

Gene Ontology
Function: transferase activity, transferring selenium-containing groups; tRNA 2-selenouridine synthase activity
Process: tRNA seleno-modification

Protein: conserved hypothetical protein (PA1643); also called ybbB